MNXR132526: formate--tetrahydrofolate ligase

Reaction: 5,6,7,8-Tetrahydropteroylpentaglutamate (MNXM164330) + formate (MNXM39) + ATP (MNXM3) = 10-Formyltetrahydrofolylpentaglutamate (MNXM165513) + ADP (MNXM40333) + phosphate (MNXM9)
Not balanced or not checked.
Compounds:
- 5,6,7,8-Tetrahydropteroylpentaglutamate (MNXM164330; sabiorkM:22874)
- formate (MNXM39; chebi:15740), CHO2, charge -1, SMILES [H]C(=O)[O-]
- ATP (MNXM3; chebi:30616), C10H12N5O13P3, charge -4, SMILES NC1=NC=NC2=C1N=CN2[C@@H]1O[C@H](COP(=O)([O-])OP(=O)([O-])OP(=O)([O-])[O-])[C@@H](O)[C@H]1O
- 10-Formyltetrahydrofolylpentaglutamate (MNXM165513; sabiorkM:29707)
- ADP (MNXM40333; chebi:456216), C10H12N5O10P2, charge -3, SMILES NC1=NC=NC2=C1N=CN2[C@@H]1O[C@H](COP(=O)([O-])OP(=O)([O-])[O-])[C@@H](O)[C@H]1O
- phosphate (MNXM9; chebi:43474), HO4P, charge -2, SMILES [H]OP(=O)([O-])[O-]
EC numbers: 6.3.4.3 (formate--tetrahydrofolate ligase)

The same reaction in each source database:
- SABIO-RK 13997: ATP + Formate + 5,6,7,8-Tetrahydropteroylpentaglutamate = ADP + Phosphate + 10-Formyltetrahydrofolylpentaglutamate
